EC 2.8.2.32: scymnol sulfotransferase

Class: Transferases (EC 2.-.-.-) > Transferring sulfur-containing groups (EC 2.8.-.-) > Sulfotransferases (EC 2.8.2.-)
Reaction catalysed:
- 5beta-scymnol + 3'-phosphoadenylyl sulfate = 5beta-scymnol sulfate + adenosine 3',5'-bisphosphate + H(+)
Rhea reactions: 5beta-scymnol + 3'-phosphoadenylyl sulfate = 5beta-scymnol sulfate + adenosine 3',5'-bisphosphate + H(+) (RHEA:15477)
Comments:
- The enzyme from the shark Heterodontus portusjacksoni is able to sulfate the C27 bile salts 5beta-scymnol (the natural bile salt) and 5alpha-cyprinol (the carp bile salt).
- Enzyme activity is activated by Mg(2+) but inhibited by the product 5beta-scymnol sulfate.
